MAPK12 (Homo sapiens): relations recorded in PhosphoSitePlus

MAPK12 changes the state of MEF2D [PMID 9069290, 9858528, 9988769, 10330143, 10805738, 16356933 and 14 more]; PTPN3 [PMID 15851477, 20332238, 22730326, 25314968, 26079946, 28739874].
MAPK12 controls phosphorylation of ATF2 [PMID 7535770, 7737129, 7737130, 7824938, 9317150, 9670022 and 70 more]; CCND3 [PMID 15252116, 15326477, 16331257, 22115753, 22617229, 22885699 and 2 more]; CTNNB1 [PMID 25961922, 26740630]; DLG1 [PMID 15729360, 19066288, 19307009, 20068231, 20643107, 21983960 and 8 more]; GYS1 [PMID 14680475, 18691976, 19413330, 19690332, 21406692, 21712546 and 9 more]; HSF1 [PMID 8940068, 9535852, 12646186, 12665592, 12917326, 15302935 and 95 more]; HSP90AA1 [PMID 23749302, 24962213, 27251275, 35941759]; HTRA2 [PMID 17906618, 21701498, 21701785, 24662565]; KAT5 [PMID 21712546, 23685072, 23749302, 24719451, 25159151, 25544752 and 1 more]; MAPT [PMID 8318230, 8858002, 8930358, 9062903, 9199504, 9202310 and 118 more]; MEF2D [PMID 16356933, 21983960, 23186163, 23312004, 23749302, 23836654 and 9 more]; MYOD1 [PMID 20026657]; NLRP1 [PMID 36315050]; NUP62 [PMID 30401435]; PTPN3 [PMID 22730326, 26079946]; SQSTM1 [PMID 16083285, 16565220, 16964243, 17287340, 18212344, 18491316 and 60 more]; SREBF1 [PMID 16825193, 19126544, 22384276, 25159151, 26759235]; STAT2 [PMID 8197134, 9153303, 12105218, 15767445, 17088085, 17442890 and 11 more]; TP53 [PMID 9372954, 9744860, 10202145, 10581258, 10656795, 11101524 and 31 more].
MAPK12 has its phosphorylation controlled by MAP2K6 [PMID 7693711, 8633070, 8663524, 9430721, 9790884, 10066767 and 39 more].